Complex: CDC25B-PGR complex
Species: Homo sapiens
Database: CORUM
Description: Direct interaction between Cdc25B and the progesterone receptor (PGR) was observed in vitro in both the absence and presence of ligand.
Functions: nucleus; positive regulation of DNA-templated transcription; cellular response to progesterone stimulus
Drugs: Using luciferase reporter gene experiments in HeLa cells, it was shown that (the non-FDA approved progesterone receptor ligand) promegestone (R5020) increases the activity of the CDC25B-PGR complex (PMID: 11689696).
Cell line: in vitro
Purification: gst pull down
Reference: PMID 11689696

Subunits (2):
- CDC25B (cell division cycle 25B): M-phase inducer phosphatase 2
- PGR (progesterone receptor): Progesterone receptor
